O26/O145-antigen biosynthesis N-acetyl-L-fucosamine transferase
KEGG ortholog K23189
Symbol: wbuB

[Pathways]
  O-Antigen repeat unit biosynthesis (map00542)

[Functional classification]
  KEGG Orthology (KO) > Brite Hierarchies > Protein families: metabolism > Lipopolysaccharide biosynthesis proteins
  Lipopolysaccharide biosynthesis proteins > O-antigen repeat unit

[Cross-references]
  COG: COG0438
  CAZy: GT4

[References]
  D'Souza JM et al. Sequence of the Escherichia coli O26 O antigen gene cluster and identification of O26 specific genes. Gene 297:123-7 (2002) doi:10.1016/S0378-1119(02)00876-4
